Pathway figure: 1,4-dihydroxy quininib attenuates growth of colorectal cancer cells and xenografts and regulates the TIE-2 signaling pathway in patient tumours
Paper: 1,4-dihydroxy quininib attenuates growth of colorectal cancer cells and xenografts and regulates the TIE-2 signaling pathway in patient tumours. Clare T. Butler, et al. Oncotarget. 2019 Jun 4;10(38):3725-3744. PMC6557215, Figure 10

Caption: Binding of ANGPT1 to TIE2 induces autophosphorylation of TIE2 and the subsequent activation of multiple downstream pathways involved in migration, inflammation and cell survival. ANPT2 acts as an antagonist to ANGPT1 by competing with ANGPT1 to prevent phosphorylation of TIE2, however, ANGPT2 can induce TIE2 signaling in the absence of ANGPT1 or via overexpression of ANGPT2. We hypothesise that Q8 is acting on the Angiopoietin-TIE signaling pathway and downstream inflammatory network through its reduction in TIE2 and VCAM expression levels.
